A human gene variant entry

Variations:
* mutations; OmimVar: 617083

Networks:
* Regulation of kinetochore-microtubule interactions (nt06515)

Diseases:
* Short-rib thoracic dysplasia (H02157)

The variant described above: DYNC2LI1 mutation
KEGG variant 51626v1, Homo sapiens
Type: Loss of function
Gene: DYNC2LI1  cytoplasmic dynein 2 light intermediate chain 1 isoform 1

References:
* Taylor SP et al. Mutations in DYNC2LI1 disrupt cilia function and cause short rib polydactyly syndrome. Nat Commun 6:7092 (2015) PMID:26077881
